Oxaliplatin (part 1 of 10)
Rattus norvegicus, Comparative Toxicogenomics Database, MeSH D000077150

Oxaliplatin results in increased expression of mRNA:
- Abca1, Abi3bp, Acp5, Ada, Adam8, Adamts9, Adgra2, Adgrf5, Adgrl4, Adm, Aebp1, Aen, Agrn, Akr1b15, Aldh7a1, Alox15, Alox5, Amotl2, Angpt4, Angptl4, Antxr2, Anxa1, Apln, Apobec1, Apoe, Aqp9, Arap3, Arhgap22, Armcx2, Armcx4, Asb2, Atf3, Atp1b1, B3galnt1, Bbc3, Bcl2a1, Bglap, Bgn, Bmp2, Bmp4, Bmp6, C11h3orf70, C19h1orf198, C1qb, C1qtnf5, C1r, C3ar1, C6, Camk1, Capn3, Ca3, Cav1, Cavin3, Ccdc80, CCL13, Ccl2, Ccl4, Ccl5, Ccl6, Ccn2, Ccnd1, Ccng1, Ccr3, Ccr5, Cd209f, Cd3d, Cd3e, Cd3g, Cd5l, Cd83, Cd86, Cd8a, Cdh11, Cdh2, Cdh5, Cdkn1a, Cdkn1c, Cebpb, Cela1, Cfh, Chit1, Ckb, Cldn10, Clec10a, Clec4a, Clec4a3, Clmp, Cma1, Cndp1, Col11a1, Col12a1, Col1a1, Col1a2, Col3a1, Col4a1, Col4a2, Col5a1, Col5a2, Col6a1, Col6a2, Col8a2, Colec12, Copg2, Copz2, Cpe, Crispld2, Crtap, Crym, Csf1, Cthrc1, Ctsf, Ctsk, Ctsl, Cxcl10, Cxcl12, Cxcl16, Cxcr2, Cyp1b1, Cyp26b1, Dab2, Dclk1, Ddit4, Dennd2b, Depdc7, Dgat2, Dlx5, Dst, Dtnb, Dusp6, Ebf3, Efemp2, Ehd2, Emcn, Emp1, Enah, Enc1, Ephx1, Errfi1, Etv1, Fabp4, Fam167b, Fam43a, Fat1, Fbn1, Fcgr1a, Fcgr3a, Fcgrt, Fermt2, Fgfr1, Fgfr2 (PMID 25729387)
- Fhl2, Filip1l, Fkbp10, Fkbp9, Fmo1, Fmo3, Fndc3b, Folr2, Fos, Fpgs, Fst, Fstl1, G0s2, Gabbr1, Gas6, Gask1b, Gbp2, Gdf10, Gdf15, Ggcx, Gimap4, Gja1, Gngt2, Gpc1, Gpd1, Gpihbp1, Gpm6b, Gpnmb, Gpr176, Gpx3, Gpx7, Gpx8, Grb14, Gsta1, Gsta3, Gstm2, Heph, Hey1, Hmox1, Hoxa10, Hpgds, Hsd11b1, Hspa1a, Hspb1, Htra1, Ibsp, Id2, Id3, Id4, Ifi27, Ifi27l2a, Ifi44l, Ifit2, Ifit3, Ifitm3, Igf1, Igfbp4, Igfbp7, Igsf3, Igtp, Il18, Il18r1, Il1b, Il1r2, Il2rb, Il33, Il6st, Il7, Irf1, Irf7, Irgm, Irx3, Isg15, Itga1, Itgal, Jag1, Jam3, Jchain, Jdp2, Jun, Kank4, Kazald1, Kctd15, Kdr, Kitlg, Klf15, Klhl13, Klrd1, Lamb1, Lamb2, Lats2, Ldb2, Lhfpl6, Lilrb3, Lilrb4, Lima1, Limch1, Lmo7, Lox, Loxl1, Lpar1, Lpl, Lrg1, Ltb, Lxn, Lyve1, Maged1, Map4k4, Matn3, Mdfic, Mdm2, Mertk, Metrnl, Mfap5, Mgmt, Mgp, Mid1, Mme, Mmgt2, Mmp12, Mmp14, Mmp2, Mmp23, Mmp9, Mpdz, Mpzl1, Mpzl2, Mrc1, Ms4a7, Mt2, Mtarc1, Mx1, Myo1b, Nbeal2, Ndnf, Ndrg2, Nid1, Nr1h3, Nr4a1, Nrep, Nsg1, Nt5e, Nuak2, Oas1a, Oasl, Ogn, Olfml2b, Olfml3, Omd, P2ry10 (PMID 25729387)
- Padi4, Pam, Panx3, Parp12, Pawr, Pcolce, Pde2a, Pdgfa, Pdgfrb, Pdgfrl, Pdzph1, Pea15, Penk, Pfn2, Phf7, Phlda3, Pik3r6, Pilra, Pilrb2l4, Plaat3, Plac9, Plagl1, Plau, Pld3, Plekhb2, Plin2, Plk2, Pln, Plod2, Plpp3, Pls3, Plvap, Pmp22, Podnl1, Popdc2, Pparg, Ppic, Ppm1l, Ppp1r3b, Prf1, Prickle2, Prok2, Prr5l, Prss23, Prune2, Ptgfrn, Pth1r, Ptk7, Ptn, Ptprd, Pxdc1, Rab11fip4, Rab34, Rai14, Ramp2, Raph1, Rarres2, Rbp4, Rcan1, Rcn3, Rdh10, Reck, Rgs1, Rgs5, Rhob, Rhoc, Rig1, Rilpl1, Rnd3, Rnf213, Rpl39l1, RT1-Ba, RT1-CE5, RT1-Da, RT1-Db1, Rtp4, S100a16, S1pr1, Samd9, Scarb2, Sdc1, Sdc2, Sdc4, Selenom, Septin4, Serpinb9, Serpinf1, Serpinh1, Sfrp1, Sgce, Sipa1l2, Slamf9, Slc15a2, Slc1a3, Slc24a3, Slc27a3, Slc28a2, Slc29a1, Slc30a1, Slc37a2, Slc5a3, Slfn2, Slfn3, Slpi, Smpd3, Snai1, Sorl1, Sox18, Sparc, Spic, Spns2, Spp1, Srpx, Srpx2, Stab1, Steap2, Steap4, Stra6l, Sult1a1, Tagln, Tax1bp3, Tbkbp1, Tcf7, Tcf7l2, Tcrb, Tf, Tfpi2, Timp1, Timp2, Tjp1, Tm4sf1, Tmem178a, Tmem204, Tmem35a, Tmem37, Tmem47, Tmem86a, Tnc, Tp53inp1, Tpm1, Tpm2, Tpsab1, Tril, Trim72, Tsc22d3, Tspan12, Tspan6, Ttc28, Unc5b, Vat1 (PMID 25729387)
- Vcam1, Vegfc, Vldlr, Vstm4, Wif1, Zbp1, Zc2hc1a, Zfp423 (PMID 25729387)
- Atf6, Eif2ak3, Ern1, Hspa5 (PMID 32544411)
- Bax, Casp3, Nfkb1, Nos2 (PMID 38037725)
- Il6, Tnf (PMID 35574720)
- Nfe2l2 (PMID 30254294)
- Scn8a (PMID 37453670)

Oxaliplatin results in decreased expression of mRNA:
- Abcb10, Abcb4, Abcg2, Abcg4, Ackr1, Acp1, Acss1, Acyp1, Ahsp, Akr7a2, Alad, Als2cl, Amn1, Ank1, Ankh, Ankle2, Anp32e, Anxa3, Apeh, Apool, Aqp1, Aqp3, Arl4a, Armc1, Asf1a, Asf1b, Asns, Aspm, Atad2, Atad5, Atg4b, Atg4d, Atl2, Atp1b2, Aunip, Aurkb, Bccip, Bcl11a, Bex4, Birc5, Blm, Blvrb, Btaf1, Btrc, Bub1, Bub1b, C5h1orf174, Camsap2, Ca1, Ca2, Casp8ap2, Cbx5, Ccna2, Ccnb1, Ccnb2, Ccne1, Ccne2, Ccnf, Ccp110, Ccr2, Cd24, Cd36, Cdadc1, Cdc20, Cdc45, Cdca3, Cdca8, Cdk1, Cdk8, Cdkn2c, Cdkn3, Cdt1, Cenpe, Cenpf, Cenpi, Cenpk, Cenpl, Cenpn, Cenpq, Cenpt, Cenpw, Cep57, Cep70, Cep76, Chac2, Chct1, Chek1, Cibar1, Cit, Cited4, Cks1b, Clspn, Cnpy1, Coq3, Cpox, Dck, Dctpp1, Dek, Depdc1, Dhfr, Diaph3, Dkc1, Dmtn, Dnaja4, Dnajc9, Dnph1, Donson, Dpep2, Dpf3, Dscc1, Dsn1, Dtd2, Dut, Dyrk3, E2f8, Ebf1, Ect2, Egfl6, Eif2ak1, Elmo3, Enkd1, Enpp1, Entrep1, Epb42, Epor, Eps8, Ercc6l, Eri2, Espl1, Exo1, Exosc8, Ezh2, Fads2, Fam174a, Mims2, Fam53b, Sack1d, Fbxo3, Fbxo5, Fcnb, Fcrla, Fhdc1, Fn1, Fn3k, Fn3krp, Fxn, G2e3, Galnt7, Gas5, Gata1 (PMID 25729387)
- Gch1, Gclc, Gclm, Gemin2, Gemin6, Gfap, Gid8, Gin1, Ginm1, Gins1, Gins3, Glo1, Glod5, Gmnn, Gmps, Gpr19, Gpsm2, Grpel2, Gsta4, Gypc, H1f0, H2az2, Hars1, Hat1, Haus4, Hdgf, Hells, Hirip3, Hist3h2ba, Hk1, Hmbs, Hmces, Hmgb3, Hpn, Hyls1, Ibtk, Ifrd2, Ift80, Igfbp5, Ilf3, Incenp, Inhca, Ipp, Josd2, Kcnn4, Kel, Kgd4, Kif11, Kif15, Kif18a, Kif20a, Kif20b, Kif22, Kif23, Kif4a, Kifc1, Klf1, Klhl12, Knl1, Knstrn, Lig1, Lmnb1, Mad2l1, Mapt, Marchf3, Marchf5, Marchf8, Mcm10, Mcm2, Mcm3, Mcm4, Mcm6, Mcm7, Mdc1, Metap2, Mgst3, Minpp1, Mios, Mis18a, Mki67, Mmadhc, Mms22l, Mnd1, Mnda, Msh2, Msh3, Mt1a, Mtfr1, Mthfd1, Mthfd1l, Mxd3, Mybl2, Myh10, Mylk2, Myo5c, Myzap, Nags, Nanp, Nasp, Natd1, Nbn, Ncapd2, Ncapg2, Ncaph, Ncaph2, Ndc80, Nedd4l, Net1, Neto2, Nfia, Nfyb, Nmnat3, Npm1, Nsd2, Nsmce4a, Nudt2, Nuf2, Nup85, Nupr2, Nusap1, Nxpe3, Nxt1, Odf2l, Olfm1, Optn, Orc1, Orc6, Otub2, P4ha3, Pabpc4, Paxip1, Pbrm1, Pbx3, Pck2, Pclaf, Pdxp, Pfas, Pfkm, Pgm2l1, Pheta2, Pigq, Pih1d1, Pip5k1b, Pkib, Pklr, Plek2, Plk1, Plk4, Pmm1, Poc1a (PMID 25729387)
- Poc1b, Pola1, Pold2, Pold3, Pole, Pole2, Polh, Ppa2, Ppat, Ppox, Prc1, Prdx3, Prdx4, Prim1, Prim2, Prkar2a, Prnp, Psip1, Psmf1, Ptdss2, Ptpa, Pttg1, Pxmp4, Rab3il1, Racgap1, Rad23a, Rad51, Rad51ap1, Rad51c, Rad54l, Rassf6, Rbl1, Rbm43, Rdx, Reep6, Reln, Rfc4, Rgs12, Rhag, Rhd, Rif1, Rmdn3, Rnase2, Rnaseh2b, Rnf123, Rnf187, Rpa3, Rpl3l, Rpp30, Rrm1, Rrm2, S100a10, S100a6, Sapcd2, Sclt1, Sec14l2, Selenbp1, Septin8, Serinc5, Sh2d4a, Sh3tc2, Ska1, Ska3, Skp2, Slbp, Slc11a2, Slc14a1, Slc16a10, Slc20a1, Slc22a4, Slc25a21, Slc25a37, Slc35d1, Slc38a5, Slc43a1, Slc44a1, Slc46a3, Slc4a1, Slc6a20a, Slc6a9, Sltm, Smarca5, Smc2, Smc4, Smpd4, Sowaha, Sox6, Sp4, Spag5, Spc25, Spdl1, Sphk1, Spint1, Spr, Spta1, Ssbp3, Stambpl1, Steap3, Stradb, Stx2, Supt16h, Suv39h2, Tada2a, Taf1d, Taf5, Tal1, Tarbp2, Tcf19, Tdrp, Terf1, Tfr2, Tfrc, Tgfbi, Tifab, Timm21, Timm8a1, Tjp2, Tk1, Tlcd4, Slc9d1, Tmem131, Tmem238, Tmod1, Tmpo, Tnfrsf14, Tom1l1, Top1, Top2a, Traip, Trak2, Trim37, Trim59, Trmo, Trpc2, Tspan33, Ttc27, Ttk, Tyms, Ube2t, Ubxn11, Uhrf1, Urod, Uros, Usp1, Usp30, Usp46, Vrk1, Wdhd1, Wnt2, Wwp1 (PMID 25729387)
- Xpo4, Xpo7, Ypel4, Zfp367, Zwilch (PMID 25729387)
- Bcl2, Hmox1, Nfe2l2 (PMID 38037725)

Oxaliplatin results in increased expression of protein:
- Casp3, Gfap, Mapk14, Tnf (PMID 32544411)
- Il1b, Ptgs2, Rela (PMID 36184831)
- Bax (PMID 19428505)
- Il6 (PMID 35574720)
- Nfe2l2 (PMID 30254294)
- Scn8a (PMID 37453670)
- Tac1 (PMID 17418472)

Oxaliplatin results in increased phosphorylation of protein:
- Mapk1, Mapk3 (PMID 37453670)
- Atf2 (PMID 19428505)

Oxaliplatin results in decreased expression of protein:
- Bcl2 (PMID 38037725)
- Bdnf (PMID 32544411)
- Slc31a1 (PMID 20836889)

Oxaliplatin results in increased activity of protein:
- Casp3 (PMID 30254294)
- Gpt (PMID 38037725)

Oxaliplatin results in decreased activity of protein:
- Cat (PMID 32544411)
- Txnrd1 (PMID 16085187)

Interactions in context:
- [Oxaliplatin co-treated with Topotecan] results in decreased expression of 2610318N02RIKL mRNA (PMID 25729387)
- [Oxaliplatin co-treated with Topotecan] results in increased expression of A3GALT2 mRNA (PMID 25729387)
- [Oxaliplatin co-treated with Topotecan] results in decreased expression of AAAS mRNA (PMID 25729387)
- [Oxaliplatin co-treated with Topotecan] results in decreased expression of AAK1 mRNA (PMID 25729387)
- [Oxaliplatin co-treated with Topotecan] results in increased expression of AARD mRNA (PMID 25729387)
- [Oxaliplatin co-treated with Topotecan] results in decreased expression of AATF mRNA (PMID 25729387)
- [Oxaliplatin co-treated with Topotecan] results in increased expression of ABCA1 mRNA (PMID 25729387)
- [Oxaliplatin co-treated with Topotecan] results in decreased expression of ABCB10 mRNA (PMID 25729387)
- [Oxaliplatin co-treated with Topotecan] results in decreased expression of ABCB4 mRNA (PMID 25729387)
- [Oxaliplatin co-treated with Topotecan] results in decreased expression of ABCB6 mRNA (PMID 25729387)
- [Oxaliplatin co-treated with Topotecan] results in decreased expression of ABCC4 mRNA (PMID 25729387)
- [Oxaliplatin co-treated with Topotecan] results in decreased expression of ABCG2 mRNA (PMID 25729387)
- [Oxaliplatin co-treated with Topotecan] results in increased expression of ABCG3L1 mRNA (PMID 25729387)
- [Oxaliplatin co-treated with Topotecan] results in decreased expression of ABCG4 mRNA (PMID 25729387)
- [Oxaliplatin co-treated with Topotecan] results in decreased expression of ABHD6 mRNA (PMID 25729387)
- [Oxaliplatin co-treated with Topotecan] results in decreased expression of ABI1 mRNA (PMID 25729387)
- [Oxaliplatin co-treated with Topotecan] results in increased expression of ABI3 mRNA (PMID 25729387)
- [Oxaliplatin co-treated with Topotecan] results in increased expression of ABI3BP mRNA (PMID 25729387)
- [Oxaliplatin co-treated with Topotecan] results in decreased expression of ACACA mRNA (PMID 25729387)
- [Oxaliplatin co-treated with Topotecan] results in decreased expression of ACBD6 mRNA (PMID 25729387)
- [Oxaliplatin co-treated with Topotecan] results in increased expression of ACER2 mRNA (PMID 25729387)
- [Oxaliplatin co-treated with Topotecan] results in decreased expression of ACKR1 mRNA (PMID 25729387)
- [Oxaliplatin co-treated with Topotecan] results in increased expression of ACKR3 mRNA (PMID 25729387)
- [Oxaliplatin co-treated with Topotecan] results in increased expression of ACKR4 mRNA (PMID 25729387)
- [Oxaliplatin co-treated with Topotecan] results in decreased expression of ACOT13 mRNA (PMID 25729387)
- [Oxaliplatin co-treated with Topotecan] results in decreased expression of ACP1 mRNA (PMID 25729387)
- [Oxaliplatin co-treated with Topotecan] results in increased expression of ACP5 mRNA (PMID 25729387)
- [Oxaliplatin co-treated with Topotecan] results in decreased expression of ACSL1 mRNA (PMID 25729387)
- [Oxaliplatin co-treated with Topotecan] results in decreased expression of ACSL5 mRNA (PMID 25729387)
- [Oxaliplatin co-treated with Topotecan] results in decreased expression of ACSS1 mRNA (PMID 25729387)
- [Oxaliplatin co-treated with Topotecan] results in decreased expression of ACTL6A mRNA (PMID 25729387)
- [Oxaliplatin co-treated with Topotecan] results in increased expression of ACTR2 mRNA (PMID 25729387)
- [Oxaliplatin co-treated with Topotecan] results in increased expression of ACVR1 mRNA (PMID 25729387)
- [Oxaliplatin co-treated with Topotecan] results in increased expression of ACVRL1 mRNA (PMID 25729387)
- [Oxaliplatin co-treated with Topotecan] results in decreased expression of ACYP1 mRNA (PMID 25729387)
- [Oxaliplatin co-treated with Topotecan] results in increased expression of ADA mRNA (PMID 25729387)
- [Oxaliplatin co-treated with Topotecan] results in increased expression of ADAM8 mRNA (PMID 25729387)
- [Oxaliplatin co-treated with Topotecan] results in increased expression of ADAMTS1 mRNA (PMID 25729387)
- [Oxaliplatin co-treated with Topotecan] results in increased expression of ADAMTS4 mRNA (PMID 25729387)
- [Oxaliplatin co-treated with Topotecan] results in increased expression of ADAMTS5 mRNA (PMID 25729387)
- [Oxaliplatin co-treated with Topotecan] results in increased expression of ADAMTS9 mRNA (PMID 25729387)
- [Oxaliplatin co-treated with Topotecan] results in increased expression of ADAP2 mRNA (PMID 25729387)
- [Oxaliplatin co-treated with Topotecan] results in increased expression of ADARB1 mRNA (PMID 25729387)
- [Oxaliplatin co-treated with Topotecan] results in increased expression of ADCY2 mRNA (PMID 25729387)
- [Oxaliplatin co-treated with Topotecan] results in increased expression of ADCY4 mRNA (PMID 25729387)
- [Oxaliplatin co-treated with Topotecan] results in decreased expression of ADD2 mRNA (PMID 25729387)
- [Oxaliplatin co-treated with Topotecan] results in increased expression of ADGRA2 mRNA (PMID 25729387)
- [Oxaliplatin co-treated with Topotecan] results in increased expression of ADGRF5 mRNA (PMID 25729387)
- [Oxaliplatin co-treated with Topotecan] results in increased expression of ADGRL2 mRNA (PMID 25729387)
- [Oxaliplatin co-treated with Topotecan] results in increased expression of ADGRL4 mRNA (PMID 25729387)
- [Oxaliplatin co-treated with Topotecan] results in decreased expression of ADK mRNA (PMID 25729387)
- [Oxaliplatin co-treated with Topotecan] results in increased expression of ADM mRNA (PMID 25729387)
- [Oxaliplatin co-treated with Topotecan] results in decreased expression of ADSL mRNA (PMID 25729387)
- [Oxaliplatin co-treated with Topotecan] results in decreased expression of ADSS1 mRNA (PMID 25729387)
- [Oxaliplatin co-treated with Topotecan] results in increased expression of AEBP1 mRNA (PMID 25729387)
- [Oxaliplatin co-treated with Topotecan] results in increased expression of AEN mRNA (PMID 25729387)
- [Oxaliplatin co-treated with Topotecan] results in increased expression of AFAP1L2 mRNA (PMID 25729387)
- [Oxaliplatin co-treated with Topotecan] results in decreased expression of AFF4 mRNA (PMID 25729387)
- [Oxaliplatin co-treated with Topotecan] results in decreased expression of AFG1L mRNA (PMID 25729387)
- [Oxaliplatin co-treated with Topotecan] results in decreased expression of AFG2A mRNA (PMID 25729387)
- [Oxaliplatin co-treated with Topotecan] results in decreased expression of AFTPH mRNA (PMID 25729387)
- [Oxaliplatin co-treated with Topotecan] results in decreased expression of AGAP1 mRNA (PMID 25729387)
- [Oxaliplatin co-treated with Topotecan] results in decreased expression of AGFG1 mRNA (PMID 25729387)
- [Oxaliplatin co-treated with Topotecan] results in increased expression of AGPAT4 mRNA (PMID 25729387)
- [Oxaliplatin co-treated with Topotecan] results in increased expression of AGRN mRNA (PMID 25729387)
- [Oxaliplatin co-treated with Topotecan] results in increased expression of AGTR1A mRNA (PMID 25729387)
- [Oxaliplatin co-treated with Topotecan] results in decreased expression of AHSP mRNA (PMID 25729387)
- [Topotecan co-treated with Oxaliplatin] results in decreased expression of AHSP mRNA (PMID 25729387)
- [Oxaliplatin co-treated with Topotecan] results in increased expression of AIF1 mRNA (PMID 25729387)
- [Oxaliplatin co-treated with Topotecan] results in increased expression of AJUBA mRNA (PMID 25729387)
- [Oxaliplatin co-treated with Topotecan] results in decreased expression of AKAP12 mRNA (PMID 25729387)
- [Oxaliplatin co-treated with Topotecan] results in decreased expression of AKAP13 mRNA (PMID 25729387)
- [Oxaliplatin co-treated with Topotecan] results in decreased expression of AKAP9 mRNA (PMID 25729387)
- [Oxaliplatin co-treated with Topotecan] results in increased expression of AKR1B1 mRNA (PMID 25729387)
- [Oxaliplatin co-treated with Topotecan] results in increased expression of AKR1B8 mRNA (PMID 25729387)
- [Oxaliplatin co-treated with Topotecan] affects the expression of AKR1C14 mRNA (PMID 25729387)
- [Oxaliplatin co-treated with Topotecan] results in decreased expression of AKR7A2 mRNA (PMID 25729387)
- [Oxaliplatin co-treated with Topotecan] results in decreased expression of AKR7A3 mRNA (PMID 25729387)
- [Oxaliplatin co-treated with Topotecan] results in decreased expression of AKT2 mRNA (PMID 25729387)
- [Oxaliplatin co-treated with Topotecan] results in decreased expression of ALAD mRNA (PMID 25729387)
- [Oxaliplatin co-treated with Topotecan] results in decreased expression of ALDH1L1 mRNA (PMID 25729387)
- [Oxaliplatin co-treated with Topotecan] results in increased expression of ALDH1L2 mRNA (PMID 25729387)
- [Oxaliplatin co-treated with Topotecan] results in increased expression of ALDH7A1 mRNA (PMID 25729387)
- [Oxaliplatin co-treated with Topotecan] results in decreased expression of ALG14 mRNA (PMID 25729387)
- [Oxaliplatin co-treated with Topotecan] results in increased expression of ALOX12 mRNA (PMID 25729387)
- [Oxaliplatin co-treated with Topotecan] results in increased expression of ALOX12E mRNA (PMID 25729387)
- [Oxaliplatin co-treated with Topotecan] results in increased expression of ALOX15 mRNA (PMID 25729387)
- [Oxaliplatin co-treated with Topotecan] results in decreased expression of ALS2CL mRNA (PMID 25729387)
- [Oxaliplatin co-treated with Topotecan] results in decreased expression of ALYREF mRNA (PMID 25729387)
- [Oxaliplatin co-treated with Topotecan] results in decreased expression of AMBRA1 mRNA (PMID 25729387)
- [Oxaliplatin co-treated with Topotecan] results in decreased expression of AMN1 mRNA (PMID 25729387)
- [Oxaliplatin co-treated with Topotecan] results in increased expression of AMOTL2 mRNA (PMID 25729387)
- [Topotecan co-treated with Oxaliplatin] results in increased expression of AMOTL2 mRNA (PMID 25729387)
- [Oxaliplatin co-treated with Topotecan] results in decreased expression of AMPD3 mRNA (PMID 25729387)
- [Oxaliplatin co-treated with Topotecan] results in decreased expression of ANAPC1 mRNA (PMID 25729387)
- [Oxaliplatin co-treated with Topotecan] results in decreased expression of ANAPC15 mRNA (PMID 25729387)
- [Oxaliplatin co-treated with Topotecan] results in decreased expression of ANGEL2 mRNA (PMID 25729387)
- [Oxaliplatin co-treated with Topotecan] results in increased expression of ANGPT2 mRNA (PMID 25729387)
- [Oxaliplatin co-treated with Topotecan] results in increased expression of ANGPT4 mRNA (PMID 25729387)
- [Oxaliplatin co-treated with Topotecan] results in increased expression of ANGPTL4 mRNA (PMID 25729387)
- [Oxaliplatin co-treated with Topotecan] results in decreased expression of ANK1 mRNA (PMID 25729387)
- [Topotecan co-treated with Oxaliplatin] results in decreased expression of ANK1 mRNA (PMID 25729387)
- [Oxaliplatin co-treated with Topotecan] results in decreased expression of ANKFY1 mRNA (PMID 25729387)
- [Oxaliplatin co-treated with Topotecan] results in decreased expression of ANKH mRNA (PMID 25729387)
- [Oxaliplatin co-treated with Topotecan] results in decreased expression of ANKIB1 mRNA (PMID 25729387)
- [Oxaliplatin co-treated with Topotecan] results in decreased expression of ANKLE2 mRNA (PMID 25729387)
- [Oxaliplatin co-treated with Topotecan] results in decreased expression of ANKMY2 mRNA (PMID 25729387)
- [Oxaliplatin co-treated with Topotecan] results in decreased expression of ANKRD12 mRNA (PMID 25729387)
- [Oxaliplatin co-treated with Topotecan] results in decreased expression of ANKRD17 mRNA (PMID 25729387)
- [Oxaliplatin co-treated with Topotecan] results in decreased expression of ANKS1A mRNA (PMID 25729387)
- [Oxaliplatin co-treated with Topotecan] results in decreased expression of ANP32A mRNA (PMID 25729387)
- [Oxaliplatin co-treated with Topotecan] results in decreased expression of ANP32B mRNA (PMID 25729387)
- [Oxaliplatin co-treated with Topotecan] results in decreased expression of ANP32E mRNA (PMID 25729387)
- [Oxaliplatin co-treated with Topotecan] affects the expression of ANTXR2 mRNA (PMID 25729387)
- [Oxaliplatin co-treated with Topotecan] results in increased expression of ANXA4 mRNA (PMID 25729387)
- [Oxaliplatin co-treated with Topotecan] results in increased expression of ANXA5 mRNA (PMID 25729387)
- [Oxaliplatin co-treated with Topotecan] results in decreased expression of AP1B1 mRNA (PMID 25729387)
- [Oxaliplatin co-treated with Topotecan] results in decreased expression of APBB1IP mRNA (PMID 25729387)
- [Oxaliplatin co-treated with Topotecan] results in increased expression of APBB2 mRNA (PMID 25729387)
- [Oxaliplatin co-treated with Topotecan] results in decreased expression of APEH mRNA (PMID 25729387)
- [Oxaliplatin co-treated with Topotecan] results in decreased expression of API5 mRNA (PMID 25729387)
- [Oxaliplatin co-treated with Topotecan] results in increased expression of APLN mRNA (PMID 25729387)
- [Oxaliplatin co-treated with Topotecan] results in increased expression of APOBEC1 mRNA (PMID 25729387)
- [Oxaliplatin co-treated with Topotecan] results in increased expression of APOBR mRNA (PMID 25729387)
- [Oxaliplatin co-treated with Topotecan] results in increased expression of APOE mRNA (PMID 25729387)
- [Oxaliplatin co-treated with Topotecan] results in decreased expression of APOO mRNA (PMID 25729387)
- [Oxaliplatin co-treated with Topotecan] results in decreased expression of APOOL mRNA (PMID 25729387)
- [Oxaliplatin co-treated with Topotecan] results in decreased expression of AQP1 mRNA (PMID 25729387)
- [Oxaliplatin co-treated with Topotecan] results in decreased expression of AQP3 mRNA (PMID 25729387)
- [Topotecan co-treated with Oxaliplatin] results in decreased expression of AQP3 mRNA (PMID 25729387)
- [Oxaliplatin co-treated with Topotecan] results in increased expression of AQP9 mRNA (PMID 25729387)
- [Oxaliplatin co-treated with Topotecan] results in decreased expression of AQR mRNA (PMID 25729387)
- [Oxaliplatin co-treated with Topotecan] results in decreased expression of ARB2A mRNA (PMID 25729387)
- [Oxaliplatin co-treated with Topotecan] results in decreased expression of ARFGEF1 mRNA (PMID 25729387)
- [Oxaliplatin co-treated with Topotecan] results in decreased expression of ARHGAP11A mRNA (PMID 25729387)
- [Oxaliplatin co-treated with Topotecan] results in decreased expression of ARHGAP17 mRNA (PMID 25729387)
- [Oxaliplatin co-treated with Topotecan] results in decreased expression of ARHGAP21 mRNA (PMID 25729387)
- [Oxaliplatin co-treated with Topotecan] results in decreased expression of ARHGAP24 mRNA (PMID 25729387)
- [Oxaliplatin co-treated with Topotecan] results in increased expression of ARHGAP28 mRNA (PMID 25729387)
- [Oxaliplatin co-treated with Topotecan] results in decreased expression of ARHGAP39 mRNA (PMID 25729387)
- [Oxaliplatin co-treated with Topotecan] results in decreased expression of ARHGEF18 mRNA (PMID 25729387)
- [Oxaliplatin co-treated with Topotecan] results in decreased expression of ARID1B mRNA (PMID 25729387)
- [Oxaliplatin co-treated with Topotecan] results in decreased expression of ARID2 mRNA (PMID 25729387)
- [Oxaliplatin co-treated with Topotecan] results in decreased expression of ARID4B mRNA (PMID 25729387)
- [Oxaliplatin co-treated with Topotecan] results in decreased expression of ARIH1 mRNA (PMID 25729387)
- [Oxaliplatin co-treated with Topotecan] results in decreased expression of ARIH2 mRNA (PMID 25729387)
- [Oxaliplatin co-treated with Topotecan] results in increased expression of ARL11 mRNA (PMID 25729387)
- [Oxaliplatin co-treated with Topotecan] results in decreased expression of ARL15 mRNA (PMID 25729387)
- [Oxaliplatin co-treated with Topotecan] results in decreased expression of ARL4A mRNA (PMID 25729387)
- [Oxaliplatin co-treated with Topotecan] results in decreased expression of ARMC1 mRNA (PMID 25729387)
- [Oxaliplatin co-treated with Topotecan] results in increased expression of ARMCX1 mRNA (PMID 25729387)
- [Oxaliplatin co-treated with Topotecan] results in increased expression of ARMCX2 mRNA (PMID 25729387)
- [Oxaliplatin co-treated with Topotecan] results in increased expression of ARMCX4 mRNA (PMID 25729387)
- [Oxaliplatin co-treated with Topotecan] results in decreased expression of ARPP19 mRNA (PMID 25729387)
- [Oxaliplatin co-treated with Topotecan] results in decreased expression of ARPP21 mRNA (PMID 25729387)
- [Oxaliplatin co-treated with Topotecan] results in decreased expression of ASAP1 mRNA (PMID 25729387)
- [Oxaliplatin co-treated with Topotecan] results in increased expression of ASB1 mRNA (PMID 25729387)
- [Oxaliplatin co-treated with Topotecan] results in increased expression of ASB2 mRNA (PMID 25729387)
- [Oxaliplatin co-treated with Topotecan] results in decreased expression of ASCC3 mRNA (PMID 25729387)
- [Oxaliplatin co-treated with Topotecan] results in decreased expression of ASF1A mRNA (PMID 25729387)
- [Oxaliplatin co-treated with Topotecan] results in decreased expression of ASF1B mRNA (PMID 25729387)
- [Oxaliplatin co-treated with Topotecan] affects the expression of ASH1L mRNA (PMID 25729387)
- [Oxaliplatin co-treated with Topotecan] results in decreased expression of ASNS mRNA (PMID 25729387)
- [Oxaliplatin co-treated with Topotecan] results in decreased expression of ASPM mRNA (PMID 25729387)
- [Oxaliplatin co-treated with Topotecan] results in decreased expression of ASS1 mRNA (PMID 25729387)
- [Oxaliplatin co-treated with Topotecan] results in decreased expression of ASXL1 mRNA (PMID 25729387)
- [Oxaliplatin co-treated with Topotecan] results in decreased expression of ATAD2 mRNA (PMID 25729387)
- [Oxaliplatin co-treated with Topotecan] results in decreased expression of ATAD5 mRNA (PMID 25729387)
- SB 203580 inhibits the reaction [Oxaliplatin results in increased phosphorylation of ATF2 protein] (PMID 19428505)
- [Oxaliplatin co-treated with Topotecan] results in increased expression of ATF3 mRNA (PMID 25729387)
- [Oxaliplatin co-treated with Topotecan] results in increased expression of ATF5 mRNA (PMID 25729387)
- Lycopene inhibits the reaction [Oxaliplatin results in increased expression of ATF6 mRNA] (PMID 32544411)
- naringin inhibits the reaction [Oxaliplatin results in increased expression of ATF6 mRNA] (PMID 38037725)
- [Oxaliplatin co-treated with Topotecan] results in decreased expression of ATF7IP mRNA (PMID 25729387)
- [Oxaliplatin co-treated with Topotecan] results in decreased expression of ATG10 mRNA (PMID 25729387)
- [Oxaliplatin co-treated with Topotecan] results in decreased expression of ATG4B mRNA (PMID 25729387)
- [Oxaliplatin co-treated with Topotecan] results in decreased expression of ATG4C mRNA (PMID 25729387)
- [Oxaliplatin co-treated with Topotecan] results in decreased expression of ATG4D mRNA (PMID 25729387)
- [Oxaliplatin co-treated with Topotecan] results in decreased expression of ATL2 mRNA (PMID 25729387)
- [Oxaliplatin co-treated with Topotecan] results in increased expression of ATOH8 mRNA (PMID 25729387)
- [Oxaliplatin co-treated with Topotecan] results in decreased expression of ATOSB mRNA (PMID 25729387)
- [Oxaliplatin co-treated with Topotecan] results in decreased expression of ATP11B mRNA (PMID 25729387)
- [Oxaliplatin co-treated with Topotecan] results in increased expression of ATP1B1 mRNA (PMID 25729387)
- [Oxaliplatin co-treated with Topotecan] results in decreased expression of ATP1B2 mRNA (PMID 25729387)
- [Oxaliplatin co-treated with Topotecan] results in decreased expression of ATP2B1 mRNA (PMID 25729387)
- [Oxaliplatin co-treated with Topotecan] results in increased expression of ATP8B1 mRNA (PMID 25729387)
- [Oxaliplatin co-treated with Topotecan] results in decreased expression of ATRNL1 mRNA (PMID 25729387)
- [Oxaliplatin co-treated with Topotecan] results in decreased expression of ATRX mRNA (PMID 25729387)
- [Oxaliplatin co-treated with Topotecan] results in decreased expression of AUNIP mRNA (PMID 25729387)
- [Oxaliplatin co-treated with Topotecan] results in decreased expression of AURKA mRNA (PMID 25729387)
- [Oxaliplatin co-treated with Topotecan] results in decreased expression of AURKB mRNA (PMID 25729387)
- [Oxaliplatin co-treated with Topotecan] results in increased expression of B3GALNT1 mRNA (PMID 25729387)
- [Oxaliplatin co-treated with Topotecan] results in decreased expression of B4GALT6 mRNA (PMID 25729387)
- [Oxaliplatin co-treated with Topotecan] results in increased expression of B4GAT1 mRNA (PMID 25729387)
- [Oxaliplatin co-treated with Topotecan] results in increased expression of BAG2 mRNA (PMID 25729387)
- [Oxaliplatin co-treated with Topotecan] results in increased expression of BAG3 mRNA (PMID 25729387)
- [Oxaliplatin co-treated with Topotecan] results in increased expression of BAMBI mRNA (PMID 25729387)
- [Oxaliplatin co-treated with Topotecan] results in decreased expression of BANF1 mRNA (PMID 25729387)
- [Oxaliplatin co-treated with Topotecan] results in decreased expression of BARD1 mRNA (PMID 25729387)
- [Oxaliplatin co-treated with Topotecan] results in increased expression of BASP1 mRNA (PMID 25729387)
- naringin inhibits the reaction [Oxaliplatin results in increased expression of BAX mRNA] (PMID 38037725)
- naringin inhibits the reaction [Oxaliplatin results in increased expression of BAX protein] (PMID 38037725)
- SB 203580 inhibits the reaction [Oxaliplatin results in increased expression of BAX protein] (PMID 19428505)
